MNXR179502: RXN-7682

Reaction: NADH (MNXM10) + xanthine (MNXM174) = hypoxanthine (MNXM732487) + NAD(+) (MNXM8)
Not balanced or not checked.

The same reaction in each source database:
- ModelSEED rxn30919 (RXN-7682; reac_966): NAD + HYXN = NADH + XAN
